Protoheme biosynthesis in Neisseria meningitidis serogroup C / serotype 2a (strain ATCC 700532 / DSM 15464 / FAM18)

Class: Porphyrin-containing compound metabolism

Sub-pathway: protoheme from protoporphyrin-IX
Step 1 of 1: Ferrochelatase, gene hemH (NMC0669), UniProt A1KSY0, EC 4.98.1.1
  heme b + 2 H(+) = protoporphyrin IX + Fe(2+) [RHEA:22584]
  Location: Cytoplasm
  Function: Catalyzes the ferrous insertion into protoporphyrin IX.
  Evidence for the pathway: by sequence model
